Paclitaxel
Mus musculus, Comparative Toxicogenomics Database, MeSH D017239

Paclitaxel results in increased expression of mRNA:
- Ccng2, Cdc25a, Cdkn1a, Ces3a, Ercc5, Fkbp3, Ier3, Itih2, Mgmt, Nudt12, Prl2b1, Rab34, Trim68, Zfp385a (PMID 12929121)
- Cxcl10, Il12a, Il12b, Irf8, Ptgs2, Tnf (PMID 11123339)
- Abcc2, Cyp3a11, Il1b, Il6, Ugt1a1 (PMID 28242239)
- Bax, Casp3, Fas (PMID 17449502)
- Bscl2, Srxn1 (PMID 22003191)
- Cacna2d1 (PMID 16687474)
- Casp8 (PMID 26091902)
- Ddit3 (PMID 38437959)
- Gdf9 (PMID 35584731)

Paclitaxel results in decreased expression of mRNA:
- Bmi1, Ccne2, Chchd3, Chek1, Cideb, D1Ertd692, Dbf4, Elk1, Mad2l1, Nampt, Neurod4, Nop58, Nus1, Pklr, Ppp1r12a, Rad23a, Rnf19a, Rpl22l1, Top1, Xrcc5, Zfp429, Zfp52 (PMID 12929121)
- Bcl2 (PMID 35584731)
- Ccnd1 (PMID 26091902)
- Vegfa (PMID 16313753)

Paclitaxel results in increased expression of protein:
- Abcc2, Cyp3a11, Ugt1a1 (PMID 28242239)
- Il1b, Mmp9, Tlr4 (PMID 36898573)
- Cdkn1a, Trp53 (PMID 9231689)
- Abcb1b (PMID 31628941)
- Cacna2d1 (PMID 16687474)

Paclitaxel results in decreased expression of protein:
- Bcl2, Snai1, Vim (PMID 35995259)
- Il10, Kl (PMID 36898573)
- Aldh1a1 (PMID 31628941)
- Vegfa (PMID 34673087)

Paclitaxel results in increased phosphorylation of protein:
- Mapk1, Mapk3, Mapk8 (PMID 11123339)
- Mapk14, Rela (PMID 36898573)

Paclitaxel results in increased activity of protein:
- Casp3 (PMID 29027213)

Paclitaxel results in increased expression of protein modified form:
- Casp3 (PMID 34654991)

Paclitaxel results in increased expression of:
- Flt1 (PMID 21975929)

Paclitaxel results in increased mutagenesis of gene:
- Tk1 (PMID 19237551)

Paclitaxel results in increased secretion of protein:
- Tnf (PMID 16373689)

Paclitaxel affects the localization of protein:
- Vcl (PMID 25412316)

Interactions in context:
- Calcitriol promotes the reaction [Curcumin inhibits the reaction [Paclitaxel results in increased expression of ABCB1 protein]] (PMID 31628941)
- [Curcumin co-treated with Calcitriol] inhibits the reaction [Paclitaxel results in increased expression of ABCB1 protein] (PMID 31628941)
- Curcumin inhibits the reaction [Paclitaxel results in increased expression of ABCB1 protein] (PMID 31628941)
- ABCB1A protein affects the uptake of Paclitaxel (PMID 10562306)
- ABCB1B protein affects the uptake of Paclitaxel (PMID 10562306)
- [Calcitriol co-treated with Curcumin] inhibits the reaction [Paclitaxel results in decreased expression of ALDH1A1 protein] (PMID 31628941)
- APAF1 protein affects the reaction [Paclitaxel results in increased activity of and results in increased cleavage of CASP3 protein] (PMID 17652622)
- [BAK1 protein mutant form co-treated with BAX protein mutant form] inhibits the reaction [Paclitaxel results in increased activity of and results in increased cleavage of CASP3 protein] (PMID 17652622)
- BAX protein affects the susceptibility to Paclitaxel (PMID 17652622)
- [glabridin co-treated with Paclitaxel] results in increased expression of BAX protein (PMID 37419298)
- [glabridin co-treated with Paclitaxel] results in decreased expression of BCL2 protein (PMID 37419298)
- rottlerin promotes the reaction [Paclitaxel results in decreased expression of BCL2 protein] (PMID 35995259)
- BCL2L11 protein affects the susceptibility to Paclitaxel (PMID 17652622)
- CASP9 protein affects the reaction [Paclitaxel results in increased activity of and results in increased cleavage of CASP3 protein] (PMID 17652622)
- Metoclopramide inhibits the reaction [Paclitaxel results in increased activity of CASP3 protein] (PMID 29027213)
- Paclitaxel inhibits the reaction [Ondansetron results in increased expression of CASP3 protein modified form] (PMID 34654991)
- Paclitaxel inhibits the reaction [Tropisetron results in increased expression of CASP3 protein modified form] (PMID 34654991)
- Paclitaxel results in increased activity of and results in increased cleavage of CASP3 protein (PMID 17652622)
- [glabridin co-treated with Paclitaxel] results in decreased expression of CASP9 protein (PMID 37419298)
- [glabridin co-treated with Paclitaxel] results in increased cleavage of CASP9 protein (PMID 37419298)
- CD14 protein affects the reaction [Paclitaxel results in increased expression of IL12A mRNA] (PMID 11123339)
- CD14 protein affects the reaction [Paclitaxel results in increased expression of IL12B mRNA] (PMID 11123339)
- CD14 protein affects the reaction [Paclitaxel results in increased expression of PTGS2 mRNA] (PMID 11123339)
- CD14 protein affects the reaction [Paclitaxel results in increased phosphorylation of MAPK1 protein] (PMID 11123339)
- CD14 protein affects the reaction [Paclitaxel results in increased phosphorylation of MAPK3 protein] (PMID 11123339)
- CD14 protein affects the reaction [Paclitaxel results in increased phosphorylation of MAPK8 protein] (PMID 11123339)
- CD14 protein affects the susceptibility to Paclitaxel (PMID 11581577)
- [glabridin co-treated with Paclitaxel] results in increased expression of CDH1 protein (PMID 37419298)
- Paclitaxel promotes the reaction [rottlerin results in increased expression of CDH1 protein] (PMID 35995259)
- TLR4 protein affects the reaction [Paclitaxel results in increased expression of CXCL10 mRNA] (PMID 11123339)
- Paclitaxel inhibits the reaction [Tetrachlorodibenzodioxin results in increased expression of CYP1A1 mRNA] (PMID 11602686)
- [glabridin co-treated with Paclitaxel] results in decreased expression of CYP2C8 protein (PMID 37419298)
- [glabridin co-treated with Paclitaxel] results in decreased expression of CYP2J2 protein (PMID 37419298)
- [rottlerin co-treated with Paclitaxel] results in decreased expression of CYP2J2 protein (PMID 35995259)
- TLR4 protein mutant form inhibits the reaction [Paclitaxel results in increased expression of CYP3A11 mRNA] (PMID 28242239)
- TLR4 protein mutant form inhibits the reaction [Paclitaxel results in increased expression of CYP3A11 protein] (PMID 28242239)
- [glabridin co-treated with Paclitaxel] results in decreased expression of CYP3A4 protein (PMID 37419298)
- Ursolic Acid inhibits the reaction [Paclitaxel results in increased expression of DDIT3 mRNA] (PMID 38437959)
- IKBKB protein affects the susceptibility to Paclitaxel (PMID 20159942)
- Trimetazidine inhibits the reaction [Paclitaxel results in decreased expression of IL10 protein] (PMID 36898573)
- ITGAM protein affects the reaction [Paclitaxel results in increased expression of IL12A mRNA] (PMID 11123339)
- ITGAM protein affects the reaction [Paclitaxel results in increased secretion of [IL12A protein binds to IL12B protein]] (PMID 11123339)
- Paclitaxel results in increased secretion of [IL12A protein binds to IL12B protein] (PMID 11123339)
- TLR4 protein affects the reaction [Paclitaxel results in increased expression of IL12A mRNA] (PMID 11123339)
- TLR4 protein affects the reaction [Paclitaxel results in increased expression of IL12B mRNA] (PMID 11123339)
- Trimetazidine inhibits the reaction [Paclitaxel results in increased expression of IL1B protein] (PMID 36898573)
- IL6 protein affects the susceptibility to Paclitaxel (PMID 18270703)
- TLR4 protein mutant form inhibits the reaction [Paclitaxel results in increased expression of IL6 mRNA] (PMID 28242239)
- TLR4 protein affects the reaction [Paclitaxel results in increased expression of IRF8 mRNA] (PMID 11123339)
- ITGAM protein affects the reaction [Paclitaxel affects the localization of and results in increased activity of [NFKB1 protein binds to RELA protein]] (PMID 11123339)
- ITGAM protein affects the reaction [Paclitaxel results in increased expression of PTGS2 mRNA] (PMID 11123339)
- ITGAM protein affects the reaction [Paclitaxel results in increased phosphorylation of MAPK1 protein] (PMID 11123339)
- ITGAM protein affects the reaction [Paclitaxel results in increased phosphorylation of MAPK3 protein] (PMID 11123339)
- ITGAM protein affects the reaction [Paclitaxel results in increased phosphorylation of MAPK8 protein] (PMID 11123339)
- Trimetazidine inhibits the reaction [Paclitaxel results in decreased expression of KL protein] (PMID 36898573)
- Trimetazidine inhibits the reaction [Paclitaxel results in increased phosphorylation of MAPK14 protein] (PMID 36898573)
- Trimetazidine inhibits the reaction [Paclitaxel results in increased expression of MMP9 protein] (PMID 36898573)
- Paclitaxel inhibits the reaction [NDUFS4 protein affects the reaction [Rotenone results in increased abundance of Dopamine]] (PMID 21383081)
- Paclitaxel inhibits the reaction [NDUFS4 protein affects the reaction [Rotenone results in increased abundance of Reactive Oxygen Species]] (PMID 21383081)
- Paclitaxel affects the localization of and results in increased activity of [NFKB1 protein binds to RELA protein] (PMID 11123339)
- NR1I2 gene mutant form results in increased abundance of Paclitaxel (PMID 17438109)
- [glabridin co-treated with Paclitaxel] results in increased expression of OCLN protein (PMID 37419298)
- [rottlerin co-treated with Paclitaxel] results in increased cleavage of PARP1 protein (PMID 35995259)
- [Imatinib Mesylate co-treated with Paclitaxel] results in decreased expression of PCNA protein (PMID 15867366)
- [Imatinib Mesylate co-treated with Paclitaxel] results in decreased expression of PECAM1 protein (PMID 15867366)
- Zoledronic Acid promotes the reaction [[Imatinib Mesylate co-treated with Paclitaxel] results in decreased expression of PECAM1 protein] (PMID 15867366)
- TLR4 protein affects the reaction [Paclitaxel results in increased expression of PTGS2 mRNA] (PMID 11123339)
- [Paclitaxel co-treated with Tropisetron] results in decreased expression of RELA protein (PMID 34654991)
- Trimetazidine inhibits the reaction [Paclitaxel results in increased phosphorylation of RELA protein] (PMID 36898573)
- rottlerin promotes the reaction [Paclitaxel results in decreased expression of SNAI1 protein] (PMID 35995259)
- TLR4 protein affects the reaction [Paclitaxel results in increased expression of TNF mRNA] (PMID 11123339)
- TLR4 protein affects the susceptibility to Paclitaxel (PMID 11581577)
- TLR4 protein mutant form inhibits the reaction [Paclitaxel results in increased expression of UGT1A1 mRNA] (PMID 28242239)
- TLR4 protein mutant form inhibits the reaction [Paclitaxel results in increased expression of UGT1A1 protein] (PMID 28242239)
- Trimetazidine inhibits the reaction [Paclitaxel results in increased expression of TLR4 protein] (PMID 36898573)
- ethyl 6-(N-(2-chloro-4-fluorophenyl)sulfamoyl)cyclohex-1-ene-1-carboxylate inhibits the reaction [Paclitaxel results in increased secretion of TNF protein] (PMID 16373689)
- TNFRSF1A protein affects the susceptibility to Paclitaxel (PMID 20159942)
- TRAF2 protein affects the susceptibility to Paclitaxel (PMID 20159942)
- [Thalidomide co-treated with Paclitaxel] results in decreased expression of VEGFA mRNA (PMID 16313753)
- [glabridin co-treated with Paclitaxel] results in decreased expression of VIM protein (PMID 37419298)
- rottlerin promotes the reaction [Paclitaxel results in decreased expression of VIM protein] (PMID 35995259)
- [glabridin co-treated with Paclitaxel] results in decreased expression of ZEB1 protein (PMID 37419298)

Effects on cell and tissue processes:
- BAX protein affects the reaction [Paclitaxel results in increased apoptotic DNA fragmentation], in Embryo, Mammalian, Fibroblasts, Cells, Cultured (PMID 17652622)
- Paclitaxel results in increased apoptotic DNA fragmentation, in Embryo, Mammalian, Fibroblasts, Cells, Cultured (PMID 17652622)
- quinoline-val-asp(OMe)-CH2-OPH inhibits the reaction [Paclitaxel results in increased apoptotic DNA fragmentation], in Embryo, Mammalian, Fibroblasts, Cells, Cultured (PMID 17652622)
- Paclitaxel results in increased apoptotic nuclear changes, in Melanocytes, Cell Line, Tumor (PMID 34654991)
- APAF1 protein affects the reaction [Paclitaxel results in increased apoptotic process], in Embryo, Mammalian, Fibroblasts, Cells, Cultured (PMID 17652622)
- [BAK1 protein mutant form co-treated with BAX protein mutant form] inhibits the reaction [Paclitaxel results in increased apoptotic process], in Embryo, Mammalian, Fibroblasts, Cells, Cultured (PMID 17652622)
- BAX protein affects the reaction [Paclitaxel results in increased apoptotic process], in Embryo, Mammalian, Fibroblasts, Cells, Cultured (PMID 17652622)
- CASP9 protein affects the reaction [Paclitaxel results in increased apoptotic process], in Embryo, Mammalian, Fibroblasts, Cells, Cultured (PMID 17652622)
- Paclitaxel results in increased apoptotic process, in Cell Line, Tumor (PMID 11240255)
- Paclitaxel results in increased apoptotic process, in Mammary Glands, Animal, Cell Line, Tumor (PMID 9231689)
- Paclitaxel results in increased apoptotic process, in Arteries (PMID 17449502)
- Paclitaxel results in increased apoptotic process, in Embryo, Mammalian, Fibroblasts, Cells, Cultured (PMID 17652622)
- Paclitaxel results in increased apoptotic process, in Lung, Tumor Cells, Cultured (PMID 18455578)
- Paclitaxel results in increased apoptotic process, in Skin, Fibroblasts, Cell Line (PMID 29027213)
- Paclitaxel affects axon development, in Sciatic Nerve, Axons (PMID 38437959)
- Ursolic Acid inhibits the reaction [Paclitaxel results in decreased axon development], in Sciatic Nerve, Axons (PMID 38437959)
- Paclitaxel affects behavioral response to pain, in Body Regions (PMID 36898573)
- Trimetazidine affects the reaction [Paclitaxel affects behavioral response to pain], in Body Regions (PMID 36898573)
- Paclitaxel results in increased cell death, in Mammary Glands, Animal, Cell Line, Tumor (PMID 9231689)
- Paclitaxel results in decreased cell population proliferation, in 3T3 Cells (PMID 25268938)
- Paclitaxel affects cellular metabolic process, in Embryo, Mammalian, Fibroblasts (PMID 27378817)
- Paclitaxel results in decreased cellular metabolic process, in Breast, Cell Line, Tumor (PMID 38437959)
- Paclitaxel affects cytoplasmic microtubule organization, in Melanocytes, Cell Line, Tumor (PMID 34654991)
- CYP2J2 protein promotes the reaction [[glabridin co-treated with Paclitaxel] results in increased icosanoid metabolic process], in Breast, Cell Line, Tumor (PMID 37419298)
- [glabridin co-treated with Paclitaxel] results in increased icosanoid metabolic process, in Breast, Cell Line, Tumor (PMID 37419298)
- Paclitaxel affects mitotic spindle organization, in Embryo, Mammalian, Fibroblasts (PMID 27378817)
- Calcitriol inhibits the reaction [[Paclitaxel co-treated with Curcumin] results in increased necrotic cell death], in Ascitic Fluid, Tumor Cells, Cultured (PMID 31628941)
- [Paclitaxel co-treated with Curcumin] results in increased necrotic cell death, in Ascitic Fluid, Tumor Cells, Cultured (PMID 31628941)
- Ondansetron promotes the reaction [Paclitaxel results in increased negative regulation of cell population proliferation], in Melanocytes, Cell Line, Tumor (PMID 34654991)
- Paclitaxel results in increased negative regulation of cell population proliferation, in Melanocytes, Cell Line, Tumor (PMID 34654991)
- Tropisetron promotes the reaction [Paclitaxel results in increased negative regulation of cell population proliferation], in Melanocytes, Cell Line, Tumor (PMID 34654991)
- Paclitaxel results in increased negative regulation of G0 to G1 transition, in Melanocytes, Cell Line, Tumor (PMID 34654991)
- Paclitaxel results in increased negative regulation of G2/M transition of mitotic cell cycle, in Melanocytes, Cell Line, Tumor (PMID 34654991)
- Ondansetron promotes the reaction [Paclitaxel results in increased negative regulation of mitochondrial membrane potential], in Melanocytes, Cell Line, Tumor (PMID 34654991)
- Paclitaxel results in increased negative regulation of mitochondrial membrane potential, in Melanocytes, Cell Line, Tumor (PMID 34654991)
- Tropisetron promotes the reaction [Paclitaxel results in increased negative regulation of mitochondrial membrane potential], in Melanocytes, Cell Line, Tumor (PMID 34654991)
- 2-chloro-5-nitrobenzanilide inhibits the reaction [Ursolic Acid inhibits the reaction [Paclitaxel results in decreased neuronal signal transduction]], in Sciatic Nerve (PMID 38437959)
- Paclitaxel results in decreased neuronal signal transduction, in Sciatic Nerve (PMID 38437959)
- Ursolic Acid inhibits the reaction [Paclitaxel results in decreased neuronal signal transduction], in Sciatic Nerve (PMID 38437959)
- 2-chloro-5-nitrobenzanilide inhibits the reaction [Ursolic Acid inhibits the reaction [Paclitaxel results in decreased neuron projection]], in Foot, Nerve Fibers (PMID 38437959)
- Paclitaxel results in decreased neuron projection, in Foot, Nerve Fibers (PMID 38437959)
- Ursolic Acid inhibits the reaction [Paclitaxel results in decreased neuron projection], in Foot, Nerve Fibers (PMID 38437959)
- Paclitaxel results in decreased neuron projection extension, in Neurons, Cell Line, Tumor (PMID 25412316)
- [Paclitaxel results in decreased neuron projection extension] which affects the localization of VCL protein, in Neurons, Cell Line, Tumor (PMID 25412316)
- Paclitaxel results in increased positive regulation of apoptotic DNA fragmentation, in Tumor Cells, Cultured (PMID 26091902)
- [Paclitaxel co-treated with Ondansetron] results in increased positive regulation of ERK1 and ERK2 cascade, in Melanocytes, Cell Line, Tumor (PMID 34654991)
- [Paclitaxel co-treated with Tropisetron] results in increased positive regulation of ERK1 and ERK2 cascade, in Melanocytes, Cell Line, Tumor (PMID 34654991)
- Paclitaxel results in increased positive regulation of ERK1 and ERK2 cascade, in Melanocytes, Cell Line, Tumor (PMID 34654991)
- Paclitaxel results in increased positive regulation of macrophage activation, in Macrophages (PMID 34673087)
- Paclitaxel results in decreased positive regulation of mitochondrial membrane potential, in Tumor Cells, Cultured (PMID 26091902)
- Paclitaxel results in decreased preantral ovarian follicle growth, in Ovarian Follicle (PMID 35584731)
- Paclitaxel affects regulation of mitochondrial membrane potential, in Embryo, Mammalian, Fibroblasts, Cells, Cultured (PMID 17652622)
- quinoline-val-asp(OMe)-CH2-OPH inhibits the reaction [Paclitaxel affects regulation of mitochondrial membrane potential], in Embryo, Mammalian, Fibroblasts, Cells, Cultured (PMID 17652622)
- 2-chloro-5-nitrobenzanilide inhibits the reaction [Ursolic Acid inhibits the reaction [Paclitaxel results in increased response to heat]], in Foot (PMID 38437959)
- Paclitaxel results in increased response to heat, in Foot (PMID 38437959)
- Ursolic Acid inhibits the reaction [Paclitaxel results in increased response to heat], in Foot (PMID 38437959)
- 2-chloro-5-nitrobenzanilide inhibits the reaction [Ursolic Acid inhibits the reaction [Paclitaxel results in increased response to pain]], in Foot (PMID 38437959)
- Paclitaxel results in increased response to pain, in Foot (PMID 38437959)
- Ursolic Acid inhibits the reaction [Paclitaxel results in increased response to pain], in Foot (PMID 38437959)
- Ketoconazole inhibits the reaction [Paclitaxel inhibits the reaction [tribromoethanol results in decreased righting reflex]] (PMID 16819505)
- Paclitaxel inhibits the reaction [tribromoethanol results in decreased righting reflex] (PMID 16819505)
- 3-(1,1-dimethyl-heptyl)-1-hydroxy-9-methoxy-benzo(c)chromen-6-one inhibits the reaction [Paclitaxel results in increased sensory perception of pain], in Foot (PMID 30504240)
- Paclitaxel results in increased sensory perception of pain, in Foot (PMID 30504240)
- Paclitaxel results in increased xenobiotic metabolic process, in Hepatocytes, Cells, Cultured (PMID 28242239)
- [Paclitaxel results in increased xenobiotic metabolic process] which results in increased abundance of 7-ethyl-10-hydroxycamptothecin glucuronide, in Hepatocytes, Cells, Cultured (PMID 28242239)
- [Paclitaxel results in increased xenobiotic metabolic process] which results in increased abundance of Irinotecan metabolite, in Hepatocytes, Cells, Cultured (PMID 28242239)
- TLR4 protein mutant form inhibits the reaction [Paclitaxel results in increased xenobiotic metabolic process], in Hepatocytes, Cells, Cultured (PMID 28242239)
- TLR4 protein mutant form inhibits the reaction [[Paclitaxel results in increased xenobiotic metabolic process] which results in increased abundance of 7-ethyl-10-hydroxycamptothecin glucuronide], in Hepatocytes, Cells, Cultured (PMID 28242239)
- TLR4 protein mutant form inhibits the reaction [[Paclitaxel results in increased xenobiotic metabolic process] which results in increased abundance of Irinotecan metabolite], in Hepatocytes, Cells, Cultured (PMID 28242239)
